LINC00858 (Homo sapiens): relations recorded in Comparative Toxicogenomics Database

LINC00858 is affected by cisplatin [PMID 27392435].